Clindamycin phosphate
KEGG compound C11728

Properties
Formula: C18H34ClN2O8PS
Exact mass: 504.1462
Mol weight: 504.96

Classification
Prodrugs [br08324.html]

Comment
Same as: D01073

Cross-references
CAS: 24729-96-2
PubChem: 13893
ChEBI: 3746
J-GLOBAL: J286.383I
